Organism: Pseudomonas paraeruginosa PA7
EC: 2.3.1.181

## Reactions catalysed
an acetyl-[acp] + a [lipoyl-carrier protein]-L-lysine => a [lipoyl-carrier protein] N6-octanoyl-L-lysine + Hydrogen Ion + a holo-[acyl-carrier protein]

## Function
Catalyzes the transfer of endogenously produced octanoic acid from octanoyl-acyl-carrier-protein onto the lipoyl domains of lipoate-dependent enzymes. Lipoyl-ACP can also act as a substrate although octanoyl-ACP is likely to be the physiological substrate.

Enzyme or complex: lipoyl(octanoyl) transferase (Octanoyltransferase, lipB, UniProt A6V0B3)